BioModels BIOMD0000000205: Ung2008_EGFR_Endocytosis (part 2 of 2)

Organism: Eukaryota
Publication: PMID 18505685
Annotated as: GO:0007173, GO:0006897, KEGG hsa04010, KEGG hsa04070

Model reproduces the various plots in the publication for "Control" concentrations. Model successfully tested on MathSBML.
Publication: Simulation of the regulation of EGFR endocytosis and EGFR-ERK signaling by endophilin-mediated RhoA-EGFR crosstalk. | Ung CY, Li H, Ma XH, Jia J, Li BW, Low BC, Chen YZ | FEBS letters , 6/ 2008 , Volume 582 , pages: 2283-2290 , PubMed ID: 18505685 | Bioinformatics and Drug Design Group, Department of Pharmacy, National University of Singapore, 3 Science Drive 2, Singapore 117543, Singapore. | Deregulations of EGFR endocytosis in EGFR-ERK signaling are known to cause cancers and developmental disorders. Mutations that impaired c-Cbl-EGFR association delay EGFR endocytosis and produce higher mitogenic signals in lung cancer. ROCK, an effector of small GTPase RhoA was shown to negatively regulate EGFR endocytosis via endophilin A1. A mathematical model was developed to study how RhoA and ROCK regulate EGFR endocytosis. Our study suggested that over-expressing RhoA as well as ROCK prolonged ERK activation partly by reducing EGFR endocytosis. Overall, our study hypothesized an alternative role of RhoA in tumorigenesis in addition to its regulation of cytoskeleton and cell motility.

36. R36: pMEK + PP2A <=> pMEK-PP2A
   rate = compartment_0 * (k1 * species_28 * species_38 - k2 * species_40)
   with k1 = 0.25 uM 1 s 1, k2 = 0.5 sec 1
   GO:0019902
37. R37: pMEK-PP2A => MEK + PP2A
   rate = compartment_0 * k1 * species_40
   with k1 = 0.058 sec 1
   EC 3.1.3.16, GO:0004721
38. R38: ppERK + MKP3 <=> ppERK-MKP3
   rate = compartment_0 * (k1 * species_35 * species_41 - k2 * species_42)
   with k1 = 7 uM 1 s 1, k2 = 0.6 sec 1
   GO:0019902
39. R39: ppERK-MKP3 => pERK + MKP3
   rate = compartment_0 * k1 * species_42
   with k1 = 0.27 sec 1
   EC 3.1.3.16, GO:0004721
40. R40: pERK + MKP3 <=> pERK-MKP3
   rate = compartment_0 * (k1 * species_33 * species_41 - k2 * species_43)
   with k1 = 5 uM 1 s 1, k2 = 0.5 sec 1
   GO:0006461
41. R41: pERK-MKP3 => ERK + MKP3
   rate = compartment_0 * k1 * species_43
   with k1 = 0.3 sec 1
   EC 3.1.3.16, GO:0004725
42. R42: RasGTP => RasGDP
   rate = compartment_0 * k1 * species_19
   with k1 = 1.667e-05 sec 1
   GO:0046580, EC 3.1.3.16, GO:0006470
43. R43: RasGTP + RasGAP <=> RasGTP-RasGAP
   rate = compartment_0 * (k1 * species_19 * species_44 - k2 * species_45)
   with k1 = 2.854 uM 1 s 1, k2 = 0.96 sec 1
   GO:0017016, GO:0006461
44. R44: RasGTP-RasGAP => RasGDP + RasGAP
   rate = compartment_0 * k1 * species_45
   with k1 = 7.6 sec 1
   GO:0005099
45. R45: ppERK + EGF-pEGFR-2-pShc-Grb2-SOS <=> ppERK-EGF-pEGFR-2-pShc-Grb2-SOS
   rate = compartment_0 * (k1 * species_35 * species_15 - k2 * species_46)
   with k1 = 8.898 uM 1 s 1, k2 = 0.1 sec 1
   GO:0006461
46. R46: ppERK-EGF-pEGFR-2-pShc-Grb2-SOS => ppERK + EGF-pEGFR-2 + pShc + Grb2 + pSOS
   rate = compartment_0 * k1 * species_46
   with k1 = 0.426 sec 1
   GO:0043241
47. R47: ppERK + EGF-pEGFR-2-Grb2-SOS <=> ppERK-EGF-pEGFR-2-Grb2-SOS
   rate = compartment_0 * (k1 * species_35 * species_21 - k2 * species_48)
   with k1 = 8.898 uM 1 s 1, k2 = 0.1 sec 1
   GO:0006461
48. R48: ppERK-EGF-pEGFR-2-Grb2-SOS => ppERK + EGF-pEGFR-2 + Grb2 + pSOS
   rate = compartment_0 * k1 * species_48
   with k1 = 0.426 sec 1
   GO:0043241
49. R49: pSOS => SOS
   rate = compartment_0 * k1 * species_47
   with k1 = 0.002 sec 1
   GO:0006470
50. R50: EGF-pEGFR-2 + PI3K <=> EGF-pEGFR-2-PI3K
   rate = compartment_0 * (k1 * species_4 * species_49 - k2 * species_50)
   with k1 = 14 uM 1 s 1, k2 = 0.1743 sec 1
   GO:0043548
51. R51: EGF-pEGFR-2-PI3K => EGF-pEGFF-2 + pPI3K
   rate = compartment_0 * k1 * species_50
   with k1 = 33.72 sec 1
   EC 2.7.10.1
52. R52: pPI3K + TP4 <=> pPI3K-TP4
   rate = compartment_0 * (k1 * species_52 * species_53 - k2 * species_54)
   with k1 = 1 uM 1 s 1, k2 = 0.038 sec 1
   GO:0006461
53. R53: pPI3K-TP4 => PI3K + TP4
   rate = compartment_0 * k1 * species_54
   with k1 = 0.595 sec 1
   GO:0006470
54. R54: pPI3K + PIP2 <=> pPI3K-PIP2
   rate = compartment_0 * (k1 * species_52 * species_55 - k2 * species_56)
   with k1 = 25 uM 1 s 1, k2 = 3.5 sec 1
   GO:0005515
55. R55: pPI3K-PIP2 => pPI3K + PIP3
   rate = compartment_0 * k1 * species_56
   with k1 = 25 sec 1
   GO:0043241
56. R56: Akt + PIP3 <=> Akt-PIP3
   rate = compartment_0 * (k1 * species_58 * species_57 - k2 * species_59)
   with k1 = 3 uM 1 s 1, k2 = 1 sec 1
   GO:0006461
57. R57: Akt-PIP3 + PDK1 <=> Akt-PIP3-PDK1
   rate = compartment_0 * (k1 * species_59 * species_60 - k2 * species_61)
   with k1 = 3 uM 1 s 1, k2 = 1 sec 1
   GO:0006461
58. R58: Akt-PIP3-PDK1 => pAkt-PIP3 + PDK1
   rate = compartment_0 * k1 * species_61
   with k1 = 3 sec 1
   EC 2.7.11.1, GO:0006468
59. R59: pAkt-PIP3 <=> pAkt + PIP3
   rate = compartment_0 * (k1 * species_62 - k2 * species_63 * species_57)
   with k1 = 0.001 sec 1, k2 = 10 uM 1 s 1
   GO:0043241
60. R60: pAkt-PIP3 + Takt <=> pAkt-PIP3-Takt
   rate = compartment_0 * (k1 * species_62 * species_64 - k2 * species_65)
   with k1 = 1 uM 1 s 1, k2 = 0.9 sec 1
   GO:0006461
61. R61: pAkt-PIP3-Takt => Akt-PIP3 + Takt
   rate = compartment_0 * k1 * species_65
   with k1 = 0.001 sec 1
   GO:0043241
62. R62: pRaf + pAkt-PIP3 <=> pRaf-pAkt-PIP3
   rate = compartment_0 * (k1 * species_25 * species_62 - k2 * species_66)
   with k1 = 3 uM 1 s 1, k2 = 0.5 sec 1
   GO:0006461
63. R63: pRaf-pAkt-PIP3 => ppRaf + pAkt-PIP3
   rate = compartment_0 * k1 * species_66
   with k1 = 3 sec 1
   GO:0043241
64. R64: ppRaf => pRaf
   rate = compartment_0 * k1 * species_67
   with k1 = 0.001 sec 1
   GO:0006470
65. R65: pROK + PTEN <=> pROK-PTEN
   rate = compartment_0 * (k1 * species_68 * species_69 - k2 * species_70)
   with k1 = 1.1 uM 1 s 1, k2 = 0.033 sec 1
   GO:0005515
66. R66: pROK-PTEN => pROK + pPTEN
   rate = compartment_0 * k1 * species_70
   with k1 = 16 sec 1
   EC 2.7.11.1, GO:0004674
67. R67: pPTEN + PIP3 <=> pPTEN-PIP3
   rate = compartment_0 * (k1 * species_71 * species_57 - k2 * species_72)
   with k1 = 5 uM 1 s 1, k2 = 0.5 sec 1
   GO:0005515
68. R68: pPTEN-PIP3 => pPTEN + PIP2
   rate = compartment_0 * k1 * species_72
   with k1 = 5 sec 1
   EC 3.1.3.67
69. R69: pPTEN => PTEN
   rate = compartment_0 * k1 * species_71
   with k1 = 0.1298 sec 1
   GO:0006470
70. R70: PIP3 => PIP2
   rate = compartment_0 * k1 * species_57
   with k1 = 17 sec 1
   GO:0004445
71. R71: PIP3 + RacGEF <=> PIP3-RacGEF
   rate = compartment_0 * (k1 * species_57 * species_73 - k2 * species_74)
   with k1 = 10 uM 1 s 1, k2 = 0.0214 sec 1
   GO:0005089
72. R72: PIP3-RacGEF + RacGDP <=> PIP3-RacGEF-RacGDP
   rate = compartment_0 * (k1 * species_74 * species_75 - k2 * species_76)
   with k1 = 2.029 uM 1 s 1, k2 = 0.18 sec 1
   GO:0005089
73. R73: PIP3-RacGEF-RacGDP => PIP3-RacGEF + RacGTP
   rate = compartment_0 * k1 * species_76
   with k1 = 0.1434 sec 1
   GO:0005089
74. R74: RhoGDI + RacGDP <=> RhoGDI-RacGDP
   rate = compartment_0 * (k1 * species_78 * species_75 - k2 * species_79)
   with k1 = 2.845 uM 1 s 1, k2 = 0.96 sec 1
   GO:0006461
75. R75: RacGTP => RacGDP
   rate = compartment_0 * k1 * species_77
   with k1 = 0.262 sec 1
   GO:0005096
76. R76: RacGTP + RacGAP <=> RacGTP-RacGAP
   rate = compartment_0 * (k1 * species_77 * species_80 - k2 * species_81)
   with k1 = 2.845 uM 1 s 1, k2 = 0.96 sec 1
   GO:0005096
77. R77: RacGTP-RacGAP => RacGDP + RacGAP
   rate = compartment_0 * k1 * species_81
   with k1 = 1.205 sec 1
   GO:0005096
78. R78: RhoGDP + RhoGDI <=> RhoGDP-RhoGDI
   rate = compartment_0 * (k1 * species_82 * species_78 - k2 * species_83)
   with k1 = 20.29 uM 1 s 1, k2 = 0.18 sec 1
   GO:0006461
79. R79: RhoGDP + pRhoGEF <=> RhoGDP-pRhoGEF
   rate = compartment_0 * (k1 * species_82 * species_84 - k2 * species_85)
   with k1 = 20.29 uM 1 s 1, k2 = 0.18 sec 1
   GO:0005089
80. R80: RhoGDP-pRhoGEF => RhoGTP + pRhoGEF
   rate = compartment_0 * k1 * species_85
   with k1 = 4.98 sec 1
   GO:0005089
81. R81: RhoGTP => RhoGDP
   rate = compartment_0 * k1 * species_86
   with k1 = 0.262 sec 1
   GO:0005096
82. R82: EGF-pEGFR-2 + RasGAP <=> EGF-pEGFR-2-RasGAP
   rate = compartment_0 * (k1 * species_4 * species_44 - k2 * species_87)
   with k1 = 0.1 uM 1 s 1, k2 = 0.01 sec 1
   GO:0006461
83. R83: EGF-pEGFR-2-RasGAP + RasGTP <=> EGF-pEGFR-2-RasGAP-RasGTP
   rate = compartment_0 * (k1 * species_87 * species_19 - k2 * species_88)
   with k1 = 2.854 uM 1 s 1, k2 = 0.96 sec 1
   GO:0006461
84. R84: EGF-pEGFR-2-RasGAP-RasGTP => EGF-pEGFR2-RasGAP + RasGDP
   rate = compartment_0 * k1 * species_88
   with k1 = 7.76 sec 1
   GO:0005085, GO:0005099
85. R85: EGF-pEGFR-2-pShc-Grb2 + SHP2 <=> EGF-pEGFR-2-pShc-Grb2-SHP2
   rate = compartment_0 * (k1 * species_13 * species_90 - k2 * species_91)
   with k1 = 10 uM 1 s 1, k2 = 1 sec 1
   GO:0006461
86. R86: EGF-pEGFR-2-Grb2 + SHP2 <=> EGF-pEGFR-2-Grb2-SHP2
   rate = compartment_0 * (k1 * species_20 * species_90 - k2 * species_92)
   with k1 = 10 uM 1 s 1, k2 = 1 sec 1
   GO:0006461
87. R87: EGF-pEGFR-2-pShc-Grb2-SHP2 => EGF-EGFR-2 + pShc + Grb2 + SHP2
   rate = compartment_0 * k1 * species_91
   with k1 = 2.661 sec 1
   GO:0043241
88. R88: EGF-pEGFR-2-Grb2-SHP2 => EGF-EGFR-2 + Grb2 + SHP2
   rate = compartment_0 * k1 * species_92
   with k1 = 2.661 sec 1
   EC 3.1.3.48, GO:0004725
89. R89: EGF-pEGFR-2-pShc-Grb2-SHP2 + pRhoGEF <=> EGF-pEGFR-2-pShc-Grb2-SHP2-pRhoGEF
   rate = compartment_0 * (k1 * species_91 * species_84 - k2 * species_93)
   with k1 = 3.114 uM 1 s 1, k2 = 0.2 sec 1
   GO:0006461
90. R90: EGF-pEGFR-2-pShc-Grb2-SHP2-pRhoGEF => EGF-pEGFR-2-pShc-Grb2-SHP2 + RhoGEF
   rate = compartment_0 * k1 * species_93
   with k1 = 2.661 sec 1
   EC 3.1.3.48, GO:0004725
91. R91: EGF-pEGFR-2-pShc-Grb2-SHP2 + pRhoGAP <=> EGF-pEGFR-2-pShc-Grb2-SHP2-pRhoGAP
   rate = compartment_0 * (k1 * species_91 * species_95 - k2 * species_96)
   with k1 = 3.114 uM 1 s 1, k2 = 0.2 sec 1
92. R92: EGF-pEGFR-2-pShc-Grb2-SHP2-pRhoGAP => EGF-pEGFR-2-pShc-Grb2-SHP2 + RhoGAP
   rate = compartment_0 * k1 * species_96
   with k1 = 2.661 sec 1
   EC 3.1.3.48, GO:0004725
93. R93: EGF-pEGFR-2-Grb2-SHP2 + pRhoGEF <=> EGF-pEGFR-2-Grb2-SHP2-pRhoGEF
   rate = compartment_0 * (k1 * species_92 * species_84 - k2 * species_98)
   with k1 = 3.114 uM 1 s 1, k2 = 0.2 sec 1
94. R94: EGF-pEGFR-2-Grb2-SHP2-pRhoGEF => EGF-pEGFR-2-Grb2-SHP2 + RhoGEF
   rate = compartment_0 * k1 * species_98
   with k1 = 2.661 sec 1
   EC 3.1.3.48, GO:0004725
95. R95: EGF-pEGFR-2-Grb2-SHP2 + pRhoGAP <=> EGF-pEGFR-2-Grb2-SHP2-pRhoGAP
   rate = compartment_0 * (k1 * species_92 * species_95 - k2 * species_99)
   with k1 = 3.114 uM 1 s 1, k2 = 0.2 sec 1
96. R96: EGF-pEGFR-2-Grb2-SHP2-pRhoGAP => EGF-pEGFR-2-Grb2-SHP2 + RhoGAP
   rate = compartment_0 * k1 * species_99
   with k1 = 2.661 sec 1
   EC 3.1.3.48, GO:0004725
97. R97: EGF-pEGFR-2-RasGAP + SHP2 <=> EGF-pEGFR-2-RasGAP-SHP2
   rate = compartment_0 * (k1 * species_87 * species_90 - k2 * species_100)
   with k1 = 3.114 uM 1 s 1, k2 = 0.2 sec 1
98. R98: EGF-pEGFR-2-RasGAP-SHP2 => EGF-EGFR-2 + RasGAP + SHP2
   rate = compartment_0 * k1 * species_100
   with k1 = 2.661 sec 1
   EC 3.1.3.48, GO:0004725
99. R99: pSrc + RhoGEF <=> pSrc-RhoGEF
   rate = compartment_0 * (k1 * species_101 * species_94 - k2 * species_102)
   with k1 = 40 uM 1 s 1, k2 = 0.9356 sec 1
100. R100: pSrc-RhoGEF => pSrc + pRhoGEF
   rate = compartment_0 * k1 * species_102
   with k1 = 10 sec 1
   EC 2.7.10.2, GO:0004715
101. R101: pRhoGEF => RhoGEF
   rate = compartment_0 * k1 * species_84
   with k1 = 0.1298 sec 1
102. R102: pSrc + RhoGAP <=> pSrc-RhoGAP
   rate = compartment_0 * (k1 * species_101 * species_97 - k2 * species_103)
   with k1 = 40 uM 1 s 1, k2 = 0.9356 sec 1
103. R103: pSrc-RhoGAP => pSrc + pRhoGAP
   rate = compartment_0 * k1 * species_103
   with k1 = 10 sec 1
   EC 2.7.10.2, GO:0004715
104. R104: pRhoGAP + RhoGTP <=> pRhoGAP-RhoGTP
   rate = compartment_0 * (k1 * species_95 * species_86 - k2 * species_104)
   with k1 = 2.845 uM 1 s 1, k2 = 0.96 sec 1
105. R105: pRhoGAP-RhoGTP => pRhoGAP + RhoGDP
   rate = compartment_0 * k1 * species_104
   with k1 = 1.205 sec 1
   GO:0005096
106. R106: RhoGTP + ROK <=> RhoGTP-ROK
   rate = compartment_0 * (k1 * species_86 * species_105 - k2 * species_106)
   with k1 = 1.754 uM 1 s 1, k2 = 0.5 sec 1
107. R107: RhoGTP-ROK => RhoGTP + pROK
   rate = compartment_0 * k1 * species_106
   with k1 = 7.624 sec 1
108. R108: EGF-pEGFR-2 + Src <=> EGF-pEGFR-2-Src
   rate = compartment_0 * (k1 * species_4 * species_107 - k2 * species_108)
   with k1 = 40 uM 1 s 1, k2 = 0.9356 sec 1
   GO:0006461
109. R109: EGF-pEGFR-2-Src => EGF-pEGFR-2-pSrc
   rate = compartment_0 * k1 * species_108
   with k1 = 40 sec 1
   EC 2.7.10.1
110. R110: EGF-pEGFR-2 <=> EGF-pEGRF-2 + pSrc
   rate = compartment_0 * (k1 * species_4 - k2 * species_110 * species_101)
   with k1 = 0.001 sec 1, k2 = 0.0003302 uM 1 s 1
111. R111: pSrc + TP7 <=> pSrc-TP7
   rate = compartment_0 * (k1 * species_101 * species_111 - k2 * species_112)
   with k1 = 1 uM 1 s 1, k2 = 1 sec 1
112. R112: pSrc-TP7 => Src-TP7
   rate = compartment_0 * k1 * species_112
   with k1 = 0.01 sec 1
113. R113: Src-TP7 <=> Src + TP7
   rate = compartment_0 * (k1 * species_113 - k2 * species_107 * species_111)
   with k1 = 0.1 sec 1, k2 = 1.2987 uM 1 s 1
114. R114: EGF-pEGFR-2-pShc-Grb2-SOS + Cbl-CIN85 <=> EGF-pEGFR-2-pShc-Grb2-SOS-Cbl-CIN85
   rate = compartment_0 * (k1 * species_15 * species_114 - k2 * species_115)
   with k1 = 0.5 uM 1 s 1, k2 = 0.005 sec 1
115. R115: EGF-pEGFR-2-Grb2-SOS + Cbl-CIN85 <=> EGF-pEGFR-2-Grb2-SOS-Cbl-CIN85
   rate = compartment_0 * (k1 * species_21 * species_114 - k2 * species_116)
   with k1 = 0.5 uM 1 s 1, k2 = 0.005 sec 1
116. R116: EGF-pEGFR-2-pShc-Grb2-SOS-Cbl-CIN85 + EPn <=> EGF-pEGFR-2-pShc-Grb2-SOS-Cbl-CIN85-EPn
   rate = compartment_0 * (k1 * species_115 * species_117 - k2 * species_118)
   with k1 = 5 uM 1 s 1, k2 = 0.01 sec 1
117. R117: EGF-pEGFR-2-Grb2-SOS-Cbl-CIN85 + EPn <=> EGF-pEGFR-2-Grb2-SOS-Cbl-CIN85-EPn
   rate = compartment_0 * (k1 * species_116 * species_117 - k2 * species_119)
   with k1 = 5 uM 1 s 1, k2 = 0.01 sec 1
118. R118: EGF-pEGFR-2-pShc-Grb2-SOS-Cbl-CIN85-EPn => EGF-pEGFR-2-degrade + Cbl-CIN85 + EPn + pShc-Grb2-SOS
   rate = compartment_0 * k1 * species_118
   with k1 = 0.001 sec 1
119. R119: EGF-pEGFR-2-Grb2-SOS-Cbl-CIN85-EPn => EGF-pEGFR-2-degrade + Cbl-CIN85 + EPn + Grb2-SOS
   rate = compartment_0 * k1 * species_119
   with k1 = 0.001 sec 1
120. R120: Pro-EGFR => EGFR
   rate = compartment_0 * k1 * species_122
   with k1 = 0.005 sec 1
121. R121: pROK + EPn <=> pROK-EPn
   rate = compartment_0 * (k1 * species_68 * species_117 - k2 * species_123)
   with k1 = 1.1 uM 1 s 1, k2 = 0.033 sec 1
122. R122: pROK-EPn => pROK + pEPn
   rate = compartment_0 * k1 * species_123
   with k1 = 16 sec 1
   EC 2.7.11.1
123. R123: pEPn + MPase <=> pEPn-MPase
   rate = compartment_0 * (k1 * species_124 * species_125 - k2 * species_126)
   with k1 = 10 uM 1 s 1, k2 = 0.005 sec 1
124. R124: pEPn-Mpase => EPn + MPase
   rate = compartment_0 * k1 * species_127
   with k1 = 129.8 sec 1
125. R125: RasGTP + RhoGEF <=> Ras-GTP-RhoGEF
   rate = compartment_0 * (k1 * species_19 * species_94 - k2 * species_128)
   with k1 = 1.754 uM 1 s 1, k2 = 0.05 sec 1
126. R126: Ras-GTP-RhoGEF => RasGTP + pRhoGEF
   rate = compartment_0 * k1 * species_128
   with k1 = 0.07624 sec 1
127. R127: ppERK + pROK <=> ppERK-pROK
   rate = compartment_0 * (k1 * species_35 * species_68 - k2 * species_129)
   with k1 = 8.898 uM 1 s 1, k2 = 1 sec 1
128. R128: ppERK-pROK => ppERK + ROK
   rate = compartment_0 * k1 * species_129
   with k1 = 0.426 sec 1
129. R129: Grb2 + MEKK1abcdef <=> Grb2-MEKK1abcdef
   rate = compartment_0 * (k1 * species_12 * species_130 - k2 * species_131)
   with k1 = 3 uM 1 s 1, k2 = 0.05 sec 1
130. R130: EGF-pEGFR-2-pShc + Grb2-MEKK1abcdef <=> EGF-pEGFR-2-pShc-Grb2-MEKK1abcdef
   rate = compartment_0 * (k1 * species_9 * species_131 - k2 * species_132)
   with k1 = 3 uM 1 s 1, k2 = 0.1 sec 1
131. R131: EGF-pEGFR-2 + Grb2-MEKK1abcdef <=> EGF-pEGFR-2-Grb2-MEKK1abcdef
   rate = compartment_0 * (k1 * species_4 * species_131 - k2 * species_133)
   with k1 = 3 uM 1 s 1, k2 = 0.5 sec 1
132. R132: EGF-pEGFR-2-pShc-Grb2-MEKK1abcdef + MEK <=> EGF-pEGFR-2-pShc-Grb2-MEKK1abMEKcdef
   rate = compartment_0 * (k1 * species_132 * species_26 - k2 * species_134)
   with k1 = 5 uM 1 s 1, k2 = 1.67 sec 1
133. R133: EGF-pEGFR-2-pShc-Grb2-MEKK1abMEKcdef => EGF-pEGFR-2-pShc-Grb2-MEKK1abpMEKcdef
   rate = compartment_0 * k1 * species_134
   with k1 = 1.693 sec 1
134. R134: EGF-pEGFR-2-pShc-Grb2-MEKK1abpMEKcdef => EGF-pEGFR-2-pShc-Grb2-MEKK1abppMEKcdef
   rate = compartment_0 * k1 * species_135
   with k1 = 1.693 sec 1
135. R135: EGF-pEGFR-2-pShc-Grb2-MEKK1abppMEKcdef <=> EGF-pEGFR-2-pShc-Grb2-MEKK1abcdef + ppMEK
   rate = compartment_0 * (k1 * species_136 - k2 * species_132 * species_30)
   with k1 = 1.67 sec 1, k2 = 5 uM 1 s 1
136. R136: EGF-pEGFR-2-Grb2-MEKK1abcdef + MEK <=> EGF-pEGFR-2-Grb2-MEKK1abMEKcdef
   rate = compartment_0 * (k1 * species_133 * species_26 - k2 * species_137)
   with k1 = 5 uM 1 s 1, k2 = 1.67 sec 1
137. R137: EGF-pEGFR-2-Grb2-MEKK1abMEKcdef => EGF-pEGFR-2-Grb2-MEKK1abpMEKcdef
   rate = compartment_0 * k1 * species_137
   with k1 = 1.693 sec 1
138. R138: EGF-pEGFR-2-Grb2-MEKK1abpMEKcdef => EGF-pEGFR-2-Grb2-MEKK1abppMEKcdef
   rate = compartment_0 * k1 * species_138
   with k1 = 1.693 sec 1
139. R139: EGF-pEGFR-2-Grb2-MEKK1abppMEKcdef <=> EGF-pEGFR-2-Grb2-MEKK1abcdef + ppMEK
   rate = compartment_0 * (k1 * species_139 - k2 * species_133 * species_30)
   with k1 = 1.67 sec 1, k2 = 5 uM 1 s 1
140. R140: EGF-pEGFR-2-pShc-Grb2-MEKK1abcdef + Raf <=> EGF-pEGFR-2-pShc-Grb2-MEKK1aRafbcdef
   rate = compartment_0 * (k1 * species_132 * species_23 - k2 * species_140)
   with k1 = 1.667 uM 1 s 1, k2 = 0.5 sec 1
141. R141: EGF-pEGFR-2-pShc-Grb2-MEKK1aRafbcdef + MEK <=> EGF-pEGFR-2-pShc-Grb2-MEKK1aRafbMEKcdef
   rate = compartment_0 * (k1 * species_140 * species_26 - k2 * species_141)
   with k1 = 5 uM 1 s 1, k2 = 1.67 sec 1
142. R142: EGF-pEGFR-2-pShc-Grb2-MEKK1aRafbMEKcdef => EGF-pEGFR-2-pShc-Grb2-MEKK1aRafbpMEKcdef
   rate = compartment_0 * k1 * species_141
   with k1 = 1.693 sec 1
143. R143: EGF-pEGFR-2-pShc-Grb2-MEKK1aRafbpMEKcdef => EGF-pEGFR-2-pShc-Grb2-MEKK1aRafbppMEKcdef
   rate = compartment_0 * k1 * species_142
   with k1 = 1.693 sec 1
144. R144: EGF-pEGFR-2-pShc-Grb2-MEKK1aRafbppMEKcdef <=> EGF-pEGFR-2-pShc-Grb2-MEKK1aRafbcdef + ppMEK
   rate = compartment_0 * (k1 * species_143 - k2 * species_140 * species_30)
   with k1 = 1.67 sec 1, k2 = 5 uM 1 s 1
145. R145: EGF-pEGFR-2-Grb2-MEKK1abcdef + Raf <=> EGF-pEGFR-2-Grb2-MEKK1aRafbcdef
   rate = compartment_0 * (k1 * species_133 * species_23 - k2 * species_144)
   with k1 = 1.667 uM 1 s 1, k2 = 0.5 sec 1
146. R146: EGF-pEGFR-2-Grb2-MEKK1aRafbcdef + MEK <=> EGF-pEGFR-2-Grb2-MEKK1aRafbMEKcdef
   rate = compartment_0 * (k1 * species_144 * species_26 - k2 * species_145)
   with k1 = 5 uM 1 s 1, k2 = 1.67 sec 1
147. R147: EGF-pEGFR-2-Grb2-MEKK1aRafbMEKcdef => EGF-pEGFR-2-Grb2-MEKK1aRafbpMEKcdef
   rate = compartment_0 * k1 * species_145
   with k1 = 1.693 sec 1
148. R148: EGF-pEGFR-2-Grb2-MEKK1aRafbpMEKcdef => EGF-pEGFR-2-Grb2-MEKK1aRafbppMEKcdef
   rate = compartment_0 * k1 * species_146
   with k1 = 1.693 sec 1
149. R149: EGF-pEGFR-2-Grb2-MEKK1aRafbppMEKcdef <=> EGF-pEGFR-2-Grb2-MEKK1aRafbcdef + ppMEK
   rate = compartment_0 * (k1 * species_147 - k2 * species_144 * species_30)
   with k1 = 1.67 sec 1, k2 = 5 uM 1 s 1
150. R150: EGF-pEGFR-2-pShc-Grb2-MEKK1abcdef + RasGTP <=> EGF-pEGFR-2-pShc-Grb2-MEKK1abcdefRasGTP
   rate = compartment_0 * (k1 * species_132 * species_19 - k2 * species_148)
   with k1 = 1.667 uM 1 s 1, k2 = 0.5 sec 1
151. R151: EGF-pEGFR-2-pShc-Grb2-MEKK1abcdefRasGTP + MEK <=> EGF-pEGFR-2-pShc-Grb2-MEKK1abMEKcdefRasGTP
   rate = compartment_0 * (k1 * species_148 * species_26 - k2 * species_149)
   with k1 = 5 uM 1 s 1, k2 = 1.67 sec 1
152. R152: EGF-pEGFR-2-pShc-Grb2-MEKK1abMEKcdefRasGTP => EGF-pEGFR-2-pShc-Grb2-MEKK1abpMEKcdefRasGTP
   rate = compartment_0 * k1 * species_149
   with k1 = 1.693 sec 1
153. R153: EGF-pEGFR-2-pShc-Grb2-MEKK1abpMEKcdefRasGTP => EGF-pEGFR-2-pShc-Grb2-MEKK1abppMEKcdefRasGTP
   rate = compartment_0 * k1 * species_150
   with k1 = 1.693 sec 1
154. R154: EGF-pEGFR-2-pShc-Grb2-MEKK1abppMEKcdefRasGTP <=> EGF-pEGFR-2-pShc-Grb2-MEKK1abcdefRasGTP + ppMEK
   rate = compartment_0 * (k1 * species_151 - k2 * species_148 * species_30)
   with k1 = 1.67 sec 1, k2 = 5 uM 1 s 1
155. R155: EGF-pEGFR-2-Grb2-MEKK1abcdef + RasGTP <=> EGF-pEGFR-2-Grb2-MEKK1abcdefRasGTP
   rate = compartment_0 * (k1 * species_133 * species_19 - k2 * species_152)
   with k1 = 1.667 uM 1 s 1, k2 = 0.5 sec 1
156. R156: EGF-pEGFR-2-Grb2-MEKK1abcdefRasGTP + MEK <=> EGF-pEGFR-2-Grb2-MEKK1abMEKcdefRasGTP
   rate = compartment_0 * (k1 * species_152 * species_26 - k2 * species_153)
   with k1 = 5 uM 1 s 1, k2 = 1.67 sec 1
157. R157: EGF-pEGFR-2-Grb2-MEKK1abMEKcdefRasGTP => EGF-pEGFR-2-Grb2-MEKK1abpMEKcdefRasGTP
   rate = compartment_0 * k1 * species_153
   with k1 = 1.693 sec 1
158. R158: EGF-pEGFR-2-Grb2-MEKK1abpMEKcdefRasGTP => EGF-pEGFR-2-Grb2-MEKK1abppMEKcdefRasGTP
   rate = compartment_0 * k1 * species_154
   with k1 = 1.693 sec 1
159. R159: EGF-pEGFR-2-Grb2-MEKK1abppMEKcdefRasGTP <=> EGF-pEGFR-2-Grb2-MEKK1abcdefRasGTP + ppMEK
   rate = compartment_0 * (k1 * species_155 - k2 * species_152 * species_30)
   with k1 = 1.67 sec 1, k2 = 5 uM 1 s 1
160. R160: EGF-pEGFR-2-pShc-Grb2-MEKK1abppMEKcdefRasGTP + ERK <=> EGF-pEGFR-2-pShc-Grb2-MEKK1abppMEKcERKdefRasGTP
   rate = compartment_0 * (k1 * species_151 * species_31 - k2 * species_156)
   with k1 = 5 uM 1 s 1, k2 = 1.67 sec 1
161. R161: EGF-pEGFR-2-pShc-Grb2-MEKK1abppMEKcERKdefRasGTP => EGF-pEGFR-2-pShc-Grb2-MEKK1abppMEKcpERKdefRasGTP
   rate = compartment_0 * k1 * species_156
   with k1 = 0.1002 sec 1
162. R162: EGF-pEGFR-2-pShc-Grb2-MEKK1abppMEKcpERKdefRasGTP => EGF-pEGFR-2-pShc-Grb2-MEKK1abppMEKcppERKdefRasGTP
   rate = compartment_0 * k1 * species_157
   with k1 = 0.1002 sec 1
163. R163: EGF-pEGFR-2-pShc-Grb2-MEKK1abppMEKcppERKdefRasGTP => EGF-pEGFR-2-pShc-Grb2-MEKK1abppMEKcdefRasGTP + ppERK
   rate = compartment_0 * k1 * species_158
   with k1 = 1.67 sec 1
164. R164: EGF-pEGFR-2-Grb2-MEKK1abppMEKcdefRasGTP + ERK <=> EGF-pEGFR-2-Grb2-MEKK1abppMEKcERKdefRasGTP
   rate = compartment_0 * (k1 * species_155 * species_31 - k2 * species_159)
   with k1 = 5 uM 1 s 1, k2 = 1.67 sec 1
165. R165: EGF-pEGFR-2-Grb2-MEKK1abppMEKcERKdefRasGTP => EGF-pEGFR-2-Grb2-MEKK1abppMEKcpERKdefRasGTP
   rate = compartment_0 * k1 * species_159
   with k1 = 0.1002 sec 1
166. R166: EGF-pEGFR-2-Grb2-MEKK1abppMEKcpERKdefRasGTP => EGF-pEGFR-2-Grb2-MEKK1abppMEKcppERKdefRasGTP
   rate = compartment_0 * k1 * species_160
   with k1 = 0.1002 sec 1
167. R167: EGF-pEGFR-2-Grb2-MEKK1abppMEKcppERKdefRasGTP => EGF-pEGFR-2-Grb2-MEKK1abppMEKcdefRasGTP + ppERK
   rate = compartment_0 * k1 * species_161
   with k1 = 1.67 sec 1
168. R168: EGF-pEGFR-2-pShc-Grb2-MEKK1abcdef + pRaf <=> EGF-pEGFR-2-pShc-Grb2-MEKK1apRafbcdef
   rate = compartment_0 * (k1 * species_132 * species_25 - k2 * species_162)
   with k1 = 1.667 uM 1 s 1, k2 = 0.5 sec 1
169. R169: EGF-pEGFR-2-pShc-Grb2-MEKK1apRafbcdef + MEK <=> EGF-pEGFR-2-pShc-Grb2-MEKK1apRafbMEKcdef
   rate = compartment_0 * (k1 * species_162 * species_26 - k2 * species_163)
   with k1 = 5 uM 1 s 1, k2 = 1.67 sec 1
170. R170: EGF-pEGFR-2-pShc-Grb2-MEKK1apRafbMEKcdef => EGF-pEGFR-2-pShc-Grb2-MEKK1apRafbpMEKcdef
   rate = compartment_0 * k1 * species_163
   with k1 = 1.693 sec 1
171. R171: EGF-pEGFR-2-pShc-Grb2-MEKK1apRafbpMEKcdef => EGF-pEGFR-2-pShc-Grb2-MEKK1apRafbppMEKcdef
   rate = compartment_0 * k1 * species_164
   with k1 = 1.693 sec 1
172. R172: EGF-pEGFR-2-pShc-Grb2-MEKK1apRafbppMEKcdef <=> EGF-pEGFR-2-pShc-Grb2-MEKK1apRafbcdef + ppMEK
   rate = compartment_0 * (k1 * species_165 - k2 * species_162 * species_30)
   with k1 = 1.67 sec 1, k2 = 5 uM 1 s 1
173. R173: EGF-pEGFR-2-Grb2-MEKK1abcdef + pRaf <=> EGF-pEGFR-2-Grb2-MEKK1apRafbcdef
   rate = compartment_0 * (k1 * species_133 * species_25 - k2 * species_166)
   with k1 = 1.667 uM 1 s 1, k2 = 0.5 sec 1
174. R174: EGF-pEGFR-2-Grb2-MEKK1apRafbcdef + MEK <=> EGF-pEGFR-2-Grb2-MEKK1apRafbMEKcdef
   rate = compartment_0 * (k1 * species_166 * species_26 - k2 * species_167)
   with k1 = 5 uM 1 s 1, k2 = 1.67 sec 1
175. R175: EGF-pEGFR-2-Grb2-MEKK1apRafbMEKcdef => EGF-pEGFR-2-Grb2-MEKK1apRafbpMEKcdef
   rate = compartment_0 * k1 * species_167
   with k1 = 1.693 sec 1
176. R176: EGF-pEGFR-2-Grb2-MEKK1apRafbpMEKcdef => EGF-pEGFR-2-Grb2-MEKK1apRafbppMEKcdef
   rate = compartment_0 * k1 * species_168
   with k1 = 1.693 sec 1
177. R177: EGF-pEGFR-2-Grb2-MEKK1apRafbppMEKcdef <=> EGF-pEGFR-2-Grb2-MEKK1apRafbcdef + ppMEK
   rate = compartment_0 * (k1 * species_169 - k2 * species_166 * species_30)
   with k1 = 1.67 sec 1, k2 = 5 uM 1 s 1
178. R178: EGF-pEGFR-2-pShc-Grb2-MEKK1abMEKcdef + RhoGTP <=> EGF-pEGFR-2-pShc-Grb2-MEKK1abMEKcdRhoGTPef
   rate = compartment_0 * (k1 * species_134 * species_86 - k2 * species_170)
   with k1 = 16.67 uM 1 s 1, k2 = 0.05 sec 1
179. R179: EGF-pEGFR-2-Grb2-MEKK1abMEKcdef + RhoGTP <=> EGF-pEGFR-2-Grb2-MEKK1abMEKcdRhoGTPef
   rate = compartment_0 * (k1 * species_137 * species_86 - k2 * species_172)
   with k1 = 16.67 uM 1 s 1, k2 = 0.05 sec 1
180. R180: EGF-pEGFR-2-pShc-Grb2-MEKK1aRafbMEKcdef + RhoGTP <=> EGF-pEGFR-2-pShc-Grb2-MEKK1aRafbMEKcdRhoGTPef
   rate = compartment_0 * (k1 * species_141 * species_86 - k2 * species_174)
   with k1 = 16.67 uM 1 s 1, k2 = 0.05 sec 1
181. R181: EGF-pEGFR-2-Grb2-MEKK1aRafbMEKcdef + RhoGTP <=> EGF-pEGFR-2-Grb2-MEKK1aRafbMEKcdRhoGTPef
   rate = compartment_0 * (k1 * species_145 * species_86 - k2 * species_176)
   with k1 = 16.67 uM 1 s 1, k2 = 0.05 sec 1
182. R182: EGF-pEGFR-2-pShc-Grb2-MEKK1abppMEKcdef + ERK <=> EGF-pEGFR-2-pShc-Grb2-MEKK1abppMEKcERKdef
   rate = compartment_0 * (k1 * species_136 * species_31 - k2 * species_178)
   with k1 = 5 uM 1 s 1, k2 = 1.67 sec 1
183. R183: EGF-pEGFR-2-pShc-Grb2-MEKK1abppMEKcERKdef => EGF-pEGFR-2-pShc-Grb2-MEKK1abppMEKcpERKdef
   rate = compartment_0 * k1 * species_178
   with k1 = 0.1002 sec 1
184. R184: EGF-pEGFR-2-pShc-Grb2-MEKK1abppMEKcpERKdef => EGF-pEGFR-2-pShc-Grb2-MEKK1abppMEKcppERKdef
   rate = compartment_0 * k1 * species_179
   with k1 = 0.1002 sec 1
185. R185: EGF-pEGFR-2-pShc-Grb2-MEKK1abppMEKcppERKdef => EGF-pEGFR-2-pShc-Grb2-MEKK1abppMEKcdef + ppERK
   rate = compartment_0 * k1 * species_180
   with k1 = 1.67 sec 1
186. R186: EGF-pEGFR-2-Grb2-MEKK1abppMEKcdef + ERK <=> EGF-pEGFR-2-Grb2-MEKK1abppMEKcERKdef
   rate = compartment_0 * (k1 * species_139 * species_31 - k2 * species_181)
   with k1 = 5 uM 1 s 1, k2 = 1.67 sec 1
187. R187: EGF-pEGFR-2-Grb2-MEKK1abppMEKcERKdef => EGF-pEGFR-2-Grb2-MEKK1abppMEKcpERKdef
   rate = compartment_0 * k1 * species_181
   with k1 = 0.1002 sec 1
188. R188: EGF-pEGFR-2-Grb2-MEKK1abppMEKcpERKdef => EGF-pEGFR-2-Grb2-MEKK1abppMEKcppERKdef
   rate = compartment_0 * k1 * species_182
   with k1 = 0.1002 sec 1
189. R189: EGF-pEGFR-2-Grb2-MEKK1abppMEKcppERKdef => EGF-pEGFR-2-Grb2-MEKK1abppMEKcdef + ppERK
   rate = compartment_0 * k1 * species_183
   with k1 = 1.67 sec 1
190. R190: EGF-pEGFR-2-pShc-Grb2-MEKK1aRafbppMEKcdef + ERK <=> EGF-pEGFR-2-pShc-Grb2-MEKK1aRafbppMEKcERKdef
   rate = compartment_0 * (k1 * species_143 * species_31 - k2 * species_184)
   with k1 = 5 uM 1 s 1, k2 = 1.67 sec 1
191. R191: EGF-pEGFR-2-pShc-Grb2-MEKK1aRafbppMEKcERKdef => EGF-pEGFR-2-pShc-Grb2-MEKK1aRafbppMEKcpERKdef
   rate = compartment_0 * k1 * species_184
   with k1 = 0.1002 sec 1
192. R192: EGF-pEGFR-2-pShc-Grb2-MEKK1aRafbppMEKcpERKdef => EGF-pEGFR-2-pShc-Grb2-MEKK1aRafbppMEKcppERKdef
   rate = compartment_0 * k1 * species_185
   with k1 = 0.1002 sec 1
193. R193: EGF-pEGFR-2-pShc-Grb2-MEKK1aRafbppMEKcppERKdef => EGF-pEGFR-2-pShc-Grb2-MEKK1aRafbppMEKcdef + ppERK
   rate = compartment_0 * k1 * species_186
   with k1 = 1.67 sec 1
194. R194: EGF-pEGFR-2-Grb2-MEKK1aRafbppMEKcdef + ERK <=> EGF-pEGFR-2-Grb2-MEKK1aRafbppMEKcERKdef
   rate = compartment_0 * (k1 * species_147 * species_31 - k2 * species_187)
   with k1 = 5 uM 1 s 1, k2 = 1.67 sec 1
195. R195: EGF-pEGFR-2-Grb2-MEKK1aRafbppMEKcERKdef => EGF-pEGFR-2-Grb2-MEKK1aRafbppMEKcpERKdef
   rate = compartment_0 * k1 * species_187
   with k1 = 0.1002 sec 1
196. R196: EGF-pEGFR-2-Grb2-MEKK1aRafbppMEKcpERKdef => EGF-pEGFR-2-Grb2-MEKK1aRafbppMEKcppERKdef
   rate = compartment_0 * k1 * species_188
   with k1 = 0.1002 sec 1
197. R197: EGF-pEGFR-2-Grb2-MEKK1aRafbppMEKcppERKdef => EGF-pEGFR-2-Grb2-MEKK1aRafbppMEKcdef + ppERK
   rate = compartment_0 * k1 * species_189
   with k1 = 1.67 sec 1
198. R198: EGF-pEGFR-2-pShc-Grb2-MEKK1abppMEKcdRhoGTPef + pRhoGAP <=> EGF-pEGFR-2-pShc-Grb2-MEKK1aRafbppMEKcdRhoGTPepRhoGAPf
   rate = compartment_0 * (k1 * species_171 * species_95 - k2 * species_190)
   with k1 = 1.667 uM 1 s 1, k2 = 0.5 sec 1
199. R199: EGF-pEGFR-2-pShc-Grb2-MEKK1aRafbppMEKcdRhoGTPepRhoGAPf => EGF-pEGFR-2-pShc-Grb2-MEKK1aRafbppMEKcdef + RhoGDP + pRhoGAP
   rate = compartment_0 * k1 * species_190
   with k1 = 1.205 sec 1
   GO:0005096
200. R200: EGF-pEGFR-2-Grb2-MEKK1abppMEKcdRhoGTPef + pRhoGAP <=> EGF-pEGFR-2-Grb2-MEKK1aRafbppMEKcdRhoGTPepRhoGAPf
   rate = compartment_0 * (k1 * species_173 * species_95 - k2 * species_191)
   with k1 = 1.667 uM 1 s 1, k2 = 0.5 sec 1
201. R201: EGF-pEGFR-2-Grb2-MEKK1aRafbppMEKcdRhoGTPepRhoGAPf => EGF-pEGFR-2-Grb2-MEKK1aRafbppMEKcdef + RhoGDP + pRhoGAP
   rate = compartment_0 * k1 * species_191
   with k1 = 1.205 sec 1
   GO:0005096
202. R202: EGF-pEGFR-2-pShc-Grb2-MEKK1aRafbcdRhoGTPef + pRhoGAP <=> EGF-pEGFR-2-pShc-Grb2-MEKK1aRafbcdRhoGTPepRhoGAPf
   rate = compartment_0 * (k1 * species_175 * species_95 - k2 * species_192)
   with k1 = 1.667 uM 1 s 1, k2 = 0.5 sec 1
203. R203: EGF-pEGFR-2-pShc-Grb2-MEKK1aRafbcdRhoGTPepRhoGAPf => EGF-pEGFR-2-pShc-Grb2-MEKK1aRafbcdef + RhoGDP + pRhoGAP
   rate = compartment_0 * k1 * species_192
   with k1 = 1.205 sec 1
   GO:0005096
204. R204: EGF-pEGFR-2-Grb2-MEKK1aRafbcdRhoGTPef + pRhoGAP <=> EGF-pEGFR-2-Grb2-MEKK1aRafbcdRhoGTPepRhoGAPf
   rate = compartment_0 * (k1 * species_177 * species_95 - k2 * species_193)
   with k1 = 1.667 uM 1 s 1, k2 = 0.5 sec 1
   GO:0005096
205. R205: EGF-pEGFR-2-Grb2-MEKK1aRafbcdRhoGTPepRhoGAPf => EGF-pEGFR-2-Grb2-MEKK1aRafbcdef + RhoGDP + pRhoGAP
   rate = compartment_0 * k1 * species_193
   with k1 = 1.205 sec 1
   GO:0005096